bosutinib
Rattus norvegicus, Comparative Toxicogenomics Database, MeSH C471992

Bosutinib results in decreased activity of protein:
- Csk, Fgr, Lyn (PMID 17114238)

Bosutinib results in decreased phosphorylation of protein:
- Erbb2 (PMID 18385429)

Effects on cell and tissue processes:
- bosutinib results in increased activation of cysteine-type endopeptidase activity involved in apoptotic process, in Hepatocytes, Cells, Cultured (PMID 29655783)
- bosutinib results in decreased ATP biosynthetic process, in Hepatocytes, Cells, Cultured (PMID 29655783)
